Pathway figure: Regulatory Mechanisms of Heat Stress Response and Thermomorphogenesis in Plants
Paper: Regulatory Mechanisms of Heat Stress Response and Thermomorphogenesis in Plants. Yunzhuan Zhou, et al. Plants (Basel). 2022 Dec;11(24):3410. PMC9788449, F3
Candidate Homo sapiens genes, from OCR of the figure and alias matching: ELF3, ELF4

Caption: Schematic representation of PIF4-mediated thermomorphogenesis through the regulation of the auxin signaling pathway in plants. Warm temperatures promote PIF4 transcription and protein stability through multiple regulatory mechanisms. PIF4 further positively regulates the auxin response, which promotes thermomorphogenesis in response to moderately elevated ambient temperatures.
